Organism: Pseudomonas aeruginosa PAO1
Location: Cytoplasmic
General function: regulation of transcription, DNA-templated
Specific function: sequence-specific DNA binding transcription factor activity, protein binding, DNA binding

Protein: probable transcriptional regulator (PA1760)